Type: peptide

Targets:
SST2 receptor [SSTR2] (agonist, full agonist; pKi 6.2-6.7; human; PMID 8769372, 9650799, 10598788, 9652348)
SST3 receptor [Sstr3] (agonist, full agonist; pIC50 6.5; rat; PMID 9166718)
SST3 receptor [SSTR3] (agonist, full agonist; pKi 6.9-7.2; human; PMID 9650799, 10598788)
SST3 receptor [Sstr3] (agonist, full agonist; pIC50 10.7; mouse; PMID 8100350)
SST5 receptor [SSTR5] (agonist, full agonist; pKi 6.7-8.3; human; PMID 9650799, 10598788, 9600011, 7988476, 9652348)
SST5 receptor [Sstr5] (agonist, full agonist; pKd 7.5-7.9; mouse; PMID 10818261)
SST5 receptor [Sstr5] (agonist, full agonist; pKi 6.3; rat; PMID 9600011)
SST5 receptor [SSTR5] (antagonist; pKi 7.4-8.3; human)

Ligand: BIM 23056